Organism: Exiguobacterium artemiae (strain DSM 17290 / CCUG 55495 / CIP 109462 / JCM 13490 / 255-15) (Exiguobacterium sibiricum)

Sub-pathway: L-kynurenine from L-tryptophan
Step 1 of 2: Tryptophan 2,3-dioxygenase, gene kynA (Exig_0180), UniProt B1YHD4, EC 1.13.11.11
  L-tryptophan + O2 = N-formyl-L-kynurenine [RHEA:24536]
  Cofactors: heme
  Evidence for the pathway: by sequence model

Pathway: L-tryptophan degradation via kynurenine pathway (amino-acid degradation) in Exiguobacterium artemiae (strain DSM 17290 / CCUG 55495 / CIP 109462 / JCM 13490 / 255-15) (Exiguobacterium sibiricum).
